Cholesterol biosynthesis
Bos taurus pathway, WikiPathways WP1070
This pathway was inferred from Homo sapiens pathway WP197 with a 100.0% conversion rate.
Classified as: cholesterol biosynthetic pathway

Cholesterol is a waxy steroid metabolite found in the cell membranes and transported in the blood plasma of all animals. It is an essential structural component of mammalian cell membranes, where it is required to establish proper membrane permeability and fluidity. In addition, cholesterol is an important component for the manufacture of bile acids, steroid hormones, and several fat-soluble vitamins. Cholesterol is the principal sterol synthesized by animals, but small quantities are synthesized in other eukaryotes, such as plants and fungi. It is almost completely absent among prokaryotes, which include bacteria.

Source: Wikipedia

Steps of the pathway (the order is not curated; it follows the arrows of the diagram):
1. Fatty Acid Degradation -> Acetyl-CoA
2. Acetyl-CoA -> HMG-CoA (catalysed by HMGCS1)
3. HMG-CoA -> Mevalonic acid (catalysed by HMGCR)
4. Mevalonic acid -> Mevalonic acid-5P (catalysed by MVK)
5. Mevalonic acid-5P -> Mevalonic acid 5-pyrophosphate (catalysed by PMVK)
6. Mevalonic acid 5-pyrophosphate -> isopentenyl pyrophosphate (catalysed by MVD)
7. isopentenyl pyrophosphate -> farnesyl pyrophosphate (catalysed by FDPS)
8. farnesyl pyrophosphate -> Squalene (catalysed by FDFT1)
9. Squalene -> (S)-2,3-Epoxysqualene (catalysed by SQLE)
10. (S)-2,3-Epoxysqualene -> Lanosterin (catalysed by LSS)
11. Lanosterin -> Lathosterol (catalysed by (NSDHL, SC4MOL (MSMO1), CYP51A1); dashed line)
12. Lathosterol -> 7-Dehydrocholesterol (catalysed by SC5DL)
13. 7-Dehydrocholesterol -> Cholesterol (catalysed by DHCR7)
14. Dimethylallylpyrophosphate <-> isopentenyl pyrophosphate (catalysed by IDI1)
15. Dimethylallylpyrophosphate -> Geranyl-PP (catalysed by FDPS)
16. Geranyl-PP -> farnesyl pyrophosphate (catalysed by FDPS)

Gene products (15): NSDHL, FDPS, HMGCS1, MSMO1, SQLE, IDI1, MVD, CYP51A1, HMGCR, DHCR7, PMVK, SC5D, FDFT1, LSS, MVK

Small molecules: (S)-2,3-Epoxysqualene, Mevalonic acid, farnesyl pyrophosphate, Lathosterol, Lanosterin, Mevalonic acid 5-pyrophosphate, 7-Dehydrocholesterol, isopentenyl pyrophosphate, HMG-CoA, Geranyl-PP, Cholesterol, Mevalonic acid-5P, Squalene, Acetyl-CoA, Dimethylallylpyrophosphate

Notes on components:
- NSDHL: NAD(P) dependent steroid dehydrogenase-like